Organism: Homo sapiens
Source: PhosphoSitePlus regulatory sites

Modified sites with a known effect (1):
- S1250 phosphorylation: HAKLLKWsEDVCVAH | domain DHR-2_Lobe_A | function: molecular association, regulation | process: carcinogenesis, induced; cell motility, induced; cell growth, induced; signaling pathway regulation | protein binding: RAC1 (induced) | note: plays a role in EGFR-based glioblastoma carcinogenesis; PDGFRA initiated signaling-Rac1-Akt, ERK1/2 | PMID 23728337; 25468898

Protein: DOCK1 (dedicator of cytokinesis 1)
Protein type: Adaptor/scaffold; Cytoskeletal; GEF; GEF, Rac/Rho; Motility/polarity/chemotaxis
UniProt: Q14185
